Relations of Homo sapiens MCRIP2 in Comparative Toxicogenomics Database, through Pathway Commons
Gene-to-gene relations here were derived automatically, often by joining two papers through a shared chemical. They need not mean that one gene acts on the other.

MCRIP2 has its expression controlled by NOG [PMID 27188386]; TGFB1 [PMID 30165855].
MCRIP2 has its state changed by AQP7 [PMID 11972053, 32406909]; AQP9 [PMID 11972053, 19341753, 32406909]; AS3MT [PMID 28537708, 32406909]; CTSL [PMID 23968587, 32406909]; GSTO1 [PMID 16930657, 32406909]; PNP [PMID 12928150, 19248796, 32406909]; SLCO1B1 [PMID 16479312, 32406909].
MCRIP2 is affected by (+)-catechin [PMID 24763279]; 17beta-estradiol [PMID 30165855]; Arsenic [PMID 32525701]; all-trans-retinoic acid [PMID 33167477]; arsenite(3-) [PMID 32406909]; benzo[a]pyrene [PMID 27901495, 32234424]; caffeine [PMID 35688186]; copper(II) sulfate [PMID 19549813]; coumarin [PMID 35688186]; cyclosporin A [PMID 20106945, 25270620, 27989131]; dicrotophos [PMID 28302478]; dorsomorphin [PMID 27188386]; doxorubicin [PMID 29803840]; entinostat [PMID 26272509, 27188386]; formaldehyde [PMID 23649840]; genistein [PMID 23019147]; lead(0) [PMID 28903495]; methyl methanesulfonate [PMID 23649840]; paracetamol [PMID 29067470]; perfluorooctane-1-sulfonic acid [PMID 27153767, 37528559]; ribonucleotide; thapsigargin [PMID 29453283]; triclosan [PMID 30510588]; tunicamycin [PMID 29453283]; valproic acid [PMID 25979313].
MCRIP2 is in a complex with G3BP1.